Reaction: diphosphate + prenol = dimethylallyl diphosphate + H2O
Mass and charge balanced.
Compounds:
- diphosphate (MNXM11; chebi:33019), HO7P2, charge -3, SMILES [H]OP(=O)([O-])OP(=O)([O-])[O-]
- prenol (MNXM737751; chebi:16019), C5H10O, charge 0, SMILES CC(C)=CCO
- dimethylallyl diphosphate (MNXM132; chebi:57623), C5H9O7P2, charge -3, SMILES CC(C)=CCOP(=O)([O-])OP(=O)([O-])[O-]
- H2O (WATER; mnx:WATER), H2O, charge 0, SMILES [H]O[H]

The same reaction in each source database:
- MetaCyc: prenyl diphosphate + H2O => diphosphate + prenol
- Rhea: dimethylallyl diphosphate + H2O = prenol + diphosphate
- ModelSEED: H2O + DMAPP = PPi + H+ + Prenol

Names: prenyl-diphosphate diphosphohydrolase; Prenyl-diphosphate pyrophosphohydrolase; R03541; prenol pyrophosphatase; prenyl-diphosphatase; prenyl-pyrophosphatase; prenylphosphatase; PRENYL-PYROPHOSPHATASE-RXN.c
EC numbers: 3.1.7.1 (prenyl-diphosphatase)
Source identifiers: MetaCyc PRENYL-PYROPHOSPHATASE-RXN, Rhea 21496, ModelSEED rxn02524, ModelSEED rxn20607
MetaNetX MNXR116148
